Organism: Homo sapiens
Source: CORUM
Cell line: HEK293 cells
Purification: coimmunoprecipitation
Reference: PMID 22547057

Subunits (2):
- KCNA5 (potassium voltage-gated channel subfamily A member 5): Potassium voltage-gated channel subfamily A member 5
- KCNAB1 (potassium voltage-gated channel subfamily A regulatory beta subunit 1): Voltage-gated potassium channel subunit beta-1

Complex: KCNA5-KCNAB1 complex
The immunoprecipitation and immunocytochemistry experiments revealed an association between K(v)1.5, K(v)beta1.3, the receptor for activated C kinase (RACK1), PKCbetaI, PKCbetaII, and PKCtheta in HEK293 cells.
Synonyms: Kv1.5-Kvbeta3 complex
Functions: voltage-gated potassium channel activity; potassium ion transport; voltage-gated potassium channel complex; potassium ion transmembrane transport
Drugs: Vernakalant blocks the formation of KCNA5-KCNAB1 complex (PMID:21159668). Vernakalant binds KCNA5 (PMID:17872968). Fampridine blocks activity of KCNA5-KCNAB1 complex (PMID: 8508531).
